fumarylacetoacetase (EC 3.7.1.2): catalytic mechanism

Fumarylacetoacetate hydrolase (FAH) catalyses hydrolytic cleavage of a carbon-carbon bond in fumarylacetoacetate to give fumarate and acetoacetate - this step occurs as the final step in Phe and Tyr degradation. FAH functions as a metalloenzyme. Herditary tyrosinemia type I is a fatal disease caused by loss of FAH activity. This enzyme also catalyses reactions required by soil bacteria to degrade aromatic hydrocarbons, and so understanding of this enzyme may have possible applications in bioengineering efforts to bioremediate toxic hydrocarbon wastes.
Reference protein: Fumarylacetoacetase, Fah (P35505) of Mus musculus (Mouse)
Reaction: 4-fumarylacetoacetate(2-) (CHEBI:18034) + water (CHEBI:15377) => acetoacetate (CHEBI:13705) + fumarate(2-) (CHEBI:29806) + hydron (CHEBI:15378)

Catalytic residues:
- Lys253 (Lys253 in PDB 1hyo chain A, CATH 3.90.850.10), main-C: metal ligand
- Thr257 (Thr257 in PDB 1hyo chain A, CATH 3.90.850.10): metal ligand
- Glu364 (Glu364 in PDB 1hyo chain A, CATH 3.90.850.10): electrostatic stabiliser, hydrogen bond acceptor
- Glu199 (Glu199 in PDB 1hyo chain A, CATH 3.90.850.10): hydrogen bond acceptor, metal ligand, steric role
- Asp233 (Asp233 in PDB 1hyo chain A, CATH 3.90.850.10): metal ligand
- Arg237 (Arg237 in PDB 1hyo chain A, CATH 3.90.850.10): electrostatic stabiliser, hydrogen bond donor
- Gln240 (Gln240 in PDB 1hyo chain A, CATH 3.90.850.10): electrostatic stabiliser, hydrogen bond donor
- Lys253 (Lys253 in PDB 1hyo chain A, CATH 3.90.850.10): electrostatic stabiliser, hydrogen bond acceptor, hydrogen bond donor, proton acceptor, proton donor
- Asp126 (Asp126 in PDB 1hyo chain A, CATH 3.90.850.10): metal ligand
- His133 (His133 in PDB 1hyo chain A, CATH 3.90.850.10): hydrogen bond acceptor, hydrogen bond donor, proton acceptor, proton donor
- Glu201 (Glu201 in PDB 1hyo chain A, CATH 3.90.850.10): metal ligand

Mechanism proposal 1 (rating 3 of 3): The catalytic mechanism of fumarylacetoacetate hydrolase begins with binding of the fumarylacetoacetate substrate, which is activated by the Ca ion. A nucleophilic water molecule is activated by the His 133 and Glu 199, which is itself primed by the calcium ion, and it attacks the substrate facilitated by proton abstraction by His 133, which is being activated in turn by Glu 364. The formation of a tetrahedral alkoxide transition state is stabilised by the oxyanion hole formed by Gln 240, Lys 253 and Arg 237 as well as the Ca ion. Collapse of the transition state occurs with proton donation by Lys 253, with formation of the acetoacetate leaving group stabilised by the Ca ion.
Step 1. His133 deprotonates water, which attacks the carbonyl carbon in a nucleophilic addition.
Step 2. The oxyanion initiates an elimination that cleaves the C-C bond, resulting in a carbanion and the fumarate product.
Step 3. The carbanion deprotonates Lys253, forming the acetoacetate product.
Step 4. Water deprotonates His133 and Lys253 deprotonates water to regenerate the active site.
Chemical components: bimolecular nucleophilic addition, intermediate terminated, overall product formed, native state of enzyme regenerated, unimolecular elimination by the conjugate base, intermediate collapse, overall reactant used, intermediate formation, proton transfer
References: Crystal structure and mechanism of a carbon–carbon bond hydrolase (PMID:10508789); Mechanistic Inferences from the Crystal Structure of Fumarylacetoacetate Hydrolase with a Bound Phosphorus-based Inhibitor (PMID:11154690); Crystal structures of Cg1458 reveal a catalytic lid domain and a common catalytic mechanism for the FAH family. (PMID:23046410)
